Curated chemical-gene interactions, Comparative Toxicogenomics Database
Organism: Homo sapiens

Interactions in context:
- NQO1 protein results in increased reduction of the compound (PMID 16825487)

Compound: 17-amino-17-demethoxygeldanamycin -C2-galactose (MeSH C515135)
